A KEGG ortholog group

## Modules
- Xanthomonas spp. pathogenicity signature, T3SS and effectors (M00660)

## Functional classification
- KEGG Orthology (KO) > Brite Hierarchies > Protein families: signaling and cellular processes > Secretion system
- Secretion system > Type III secretion system > Type III secretion related proteins

The ortholog described above: type III secretion protein HrpB1
KEGG ortholog K18373
Symbol: hrpB1

## References
- Hausner J et al. The periplasmic HrpB1 protein from Xanthomonas spp. binds to peptidoglycan and to components of the type III secretion system. Appl Environ Microbiol 79:6312-24 (2013) doi:10.1128/AEM.01226-13
